Pathway: Calvin cycle
Organism: Prochlorococcus marinus (strain NATL1A)

Class: Carbohydrate biosynthesis

Member: D-fructose 1,6-bisphosphatase class 2/sedoheptulose 1,7-bisphosphatase, gene NATL1_08051, UniProt A2C1K3, EC 3.1.3.11, 3.1.3.37
  beta-D-fructose 1,6-bisphosphate + H2O = beta-D-fructose 6-phosphate + phosphate [RHEA:11064]
  D-sedoheptulose 1,7-bisphosphate + H2O = D-sedoheptulose 7-phosphate + phosphate [RHEA:17461]
  Cofactors: Mn(2+)
